Organism: Pseudomonas aeruginosa PAO1
Source: Abasy Atlas
Method: natural decomposition of the regulatory network into locally independent modules

Genes:
- mifR: MifR protein

Regulatory module: Module M20.13: positive regulation of single-species biofilm formation on inanimate substrate
Enriched processes: positive regulation of single-species biofilm formation on inanimate substrate (GO:1900233, q = 4.2e-02)
